Candidate Homo sapiens genes, from OCR of the figure and alias matching: TNF, IFNG, STAT1, IL4, IL10

Caption: Two potential grounds for attenuation of IFN‐β bioactivity by statins. (A) Blocking of IFN‐β induced phosphorylation of STAT1 and (B) differential impact on cytokine secretion and subsequent T‐cell differentiation. (A) Simplified scheme of the IFN‐α/β signaling pathway: binding of IFN‐α/β with the receptor complex IFNAR leads to activation of the receptor associated Tyk2 and Janus kinase (Jak1) []. This is followed by the tyrosine phosphorylation (P) of STAT1 and STAT2, which can be blocked by statins in vitro[, ]. Activation of the STATs leads to formation of two transcriptional‐activator complexes which subsequently activate ISRE and GAS, respectively, in the nucleus. (B) IFN‐β and statins exert differential impact on modulation of cytokine responses and subsequently T‐cell differentiation. A diverse action of IFN‐β and statins was shown in vitro for Th1 cytokines IFN‐γ and IL12 and Th2 cytokine IL10 []. IFN, interferon; IFNAR, IFN‐α/β receptor; STAT1, member of the Signal transducer and activators of transcription family of transcription factors; ISRE, IFN‐stimulated response element; GAS, IFN‐γ activated site; IL, interleukin; TNF, tumor‐necrosis factor.
Paper: The Combination of Interferon‐Beta and HMG‐CoA Reductase Inhibition in Multiple Sclerosis: Enthusiasm Lost too Soon?. Johann Sellner, et al. CNS Neurosci Ther. 2010 Dec;16(6):362-373. PMC6493882, F2
Pathway figure: Two potential grounds for attenuation of IFN‐B bioactivity by statins
